AAP1 (SGD:S000001089)
GO-CAM causal activity model. Organism: Saccharomyces cerevisiae S288C.

Annotated activities:
- AAP1 acts in glycogen metabolic process [PMID 8100228]
- AAP1 has zinc ion binding [PMID 30358795]
Other statements:
- AAP1 (located in cytoplasm) [PMID 14562095]
- AAP1 (located in nucleus) [PMID 14562095]